Candidate Homo sapiens genes, from OCR of the figure and alias matching: NAGS, NAGK, ASL

Caption: Arginine biosynthesis. Schematic pathway of arginine biosynthesis from ornithine with the main acting molecules and possible metabolic destinations for arginine. * Although the implication of arginine in the biosynthesis of NO has been established in animals, it remains a matter of debate in plants. NAGS: N-acetylglutamate synthase; NAGK: N-acetylglutamate kinase; NAGPR: N-acetylglutamyl-phosphate reductase; NAOAT: N-acetylornithine aminotransferase; NAOGAcT: N-acetylornithine:glutamate acetyltransferase; NAOD: N-acetylornithine deacetylase; OTC: Ornithine transcarbamilase; ASSY: Argininosuccinate synthetase; ASL: Argininosuccinate lyase.
Paper: Enzymes Involved in the Biosynthesis of Arginine from Ornithine in Maritime Pine (Pinus pinaster Ait.). José Alberto Urbano-Gámez, et al. Plants (Basel). 2020 Oct;9(10):1271. PMC7601404, F1
Pathway figure: Arginine biosynthesis
